Lipopolysaccharides (part 16 of 46)
Homo sapiens, Comparative Toxicogenomics Database, MeSH D008070

- Fluorocarbons inhibits the reaction [Lipopolysaccharides results in increased secretion of ICAM1 protein] (PMID 21933601)
- GW 3965 inhibits the reaction [Lipopolysaccharides results in increased expression of ICAM1 mRNA] (PMID 19426978)
- Histamine inhibits the reaction [Lipopolysaccharides results in increased expression of ICAM1 protein] (PMID 12538815)
- Hydrocortisone inhibits the reaction [Lipopolysaccharides results in increased expression of ICAM1 protein] (PMID 15358673)
- hydroxysafflor yellow A inhibits the reaction [Lipopolysaccharides results in increased expression of ICAM1 mRNA] (PMID 22007554)
- ICAM1 protein affects the reaction [Lipopolysaccharides results in increased expression of TNF protein] (PMID 12538815)
- [Lipopolysaccharides co-treated with IL1B protein co-treated with TNF protein co-treated with IFNG protein] results in increased expression of ICAM1 mRNA (PMID 21878375)
- Medroxyprogesterone Acetate inhibits the reaction [Hydrocortisone inhibits the reaction [Lipopolysaccharides results in increased expression of ICAM1 protein]] (PMID 15358673)
- Medroxyprogesterone Acetate inhibits the reaction [Lipopolysaccharides results in increased expression of ICAM1 protein] (PMID 15358673)
- Mifepristone inhibits the reaction [Medroxyprogesterone Acetate inhibits the reaction [Lipopolysaccharides results in increased expression of ICAM1 protein]] (PMID 15358673)
- Mifepristone inhibits the reaction [Progesterone inhibits the reaction [Lipopolysaccharides results in increased expression of ICAM1 protein]] (PMID 15358673)
- oleuropein inhibits the reaction [Lipopolysaccharides results in increased expression of ICAM1 protein] (PMID 12615669)
- Org 31710 inhibits the reaction [Progesterone inhibits the reaction [Lipopolysaccharides results in increased expression of ICAM1 protein]] (PMID 15358673)
- Particulate Matter analog inhibits the reaction [Lipopolysaccharides results in increased expression of ICAM1 protein] (PMID 16890772)
- Potassium Chloride affects the reaction [Lipopolysaccharides affects the expression of ICAM1 protein] (PMID 30842373)
- PRKCZ protein promotes the reaction [Lipopolysaccharides results in increased expression of ICAM1 mRNA] (PMID 20920494)
- Progesterone inhibits the reaction [Lipopolysaccharides results in increased expression of ICAM1 protein] (PMID 15358673)
- Quercetin inhibits the reaction [Lipopolysaccharides results in increased expression of ICAM1 mRNA] (PMID 27454768)
- Quercetin inhibits the reaction [Lipopolysaccharides results in increased expression of ICAM1 protein] (PMID 27454768)
- Ranitidine inhibits the reaction [Histamine inhibits the reaction [Lipopolysaccharides results in increased expression of ICAM1 protein]] (PMID 12538815)
- Resveratrol inhibits the reaction [Lipopolysaccharides results in increased expression of ICAM1 protein] (PMID 12615669, 9846848)
- RHOA mutant form inhibits the reaction [Lipopolysaccharides results in increased expression of ICAM1 protein] (PMID 22226621)
- RIGI protein affects the reaction [Lipopolysaccharides results in increased expression of ICAM1 mRNA] (PMID 27183587)
- [S-(1,2-dichlorovinyl)cysteine affects the susceptibility to Lipopolysaccharides] which results in increased expression of ICAM1 mRNA (PMID 35811015)
- SB 203580 inhibits the reaction [Lipopolysaccharides results in increased expression of ICAM1 protein] (PMID 22226621)
- SMIM20 protein modified form inhibits the reaction [Lipopolysaccharides results in increased expression of ICAM1 mRNA] (PMID 32017913)
- SMIM20 protein modified form inhibits the reaction [Lipopolysaccharides results in increased expression of ICAM1 protein] (PMID 32017913)
- sodium arsenite promotes the reaction [Lipopolysaccharides results in increased expression of ICAM1 mRNA] (PMID 30635848)
- Sodium Salicylate inhibits the reaction [Lipopolysaccharides results in increased expression of ICAM1 mRNA] (PMID 10328874)
- sulforaphane inhibits the reaction [Lipopolysaccharides results in increased expression of ICAM1 protein] (PMID 16890772)
- T0901317 inhibits the reaction [Lipopolysaccharides results in increased expression of ICAM1 mRNA] (PMID 19426978)
- Telmisartan inhibits the reaction [Lipopolysaccharides results in increased expression of ICAM1 mRNA] (PMID 22124178)
- Telmisartan inhibits the reaction [Lipopolysaccharides results in increased expression of ICAM1 protein] (PMID 22124178)
- Tetradecanoylphorbol Acetate promotes the reaction [Lipopolysaccharides results in increased expression of ICAM1 mRNA] (PMID 20920494)
- Tetradecanoylphorbol Acetate promotes the reaction [Lipopolysaccharides results in increased expression of ICAM1 protein] (PMID 20920494)
- TLR4 mutant form inhibits the reaction [Lipopolysaccharides results in increased expression of ICAM1 protein] (PMID 22226621)
- TLR4 protein affects the reaction [Lipopolysaccharides results in increased expression of ICAM1 mRNA] (PMID 27183587)
- TNF protein affects the reaction [Lipopolysaccharides results in increased expression of ICAM1 protein] (PMID 12538815)
- Vehicle Emissions analog inhibits the reaction [Lipopolysaccharides results in increased expression of ICAM1 protein] (PMID 16890772)
- Y 27632 inhibits the reaction [Lipopolysaccharides results in increased expression of ICAM1 protein] (PMID 22226621)
- Zinc deficiency promotes the reaction [Lipopolysaccharides results in increased expression of ICAM1 mRNA] (PMID 30635848)
- Zinc deficiency promotes the reaction [Lipopolysaccharides results in increased expression of ICAM1 protein] (PMID 30635848)
- [S-(1,2-dichlorovinyl)cysteine affects the susceptibility to Lipopolysaccharides] which results in increased expression of ICAM4 mRNA (PMID 35811015)
- Resveratrol inhibits the reaction [Lipopolysaccharides results in increased expression of ID1 mRNA] (PMID 26667767)
- [S-(1,2-dichlorovinyl)cysteine affects the susceptibility to Lipopolysaccharides] which results in increased expression of ID1 mRNA (PMID 35811015)
- [S-(1,2-dichlorovinyl)cysteine co-treated with Lipopolysaccharides] results in decreased expression of ID3 mRNA (PMID 35811015)
- [S-(1,2-dichlorovinyl)cysteine affects the susceptibility to Lipopolysaccharides] which results in increased expression of IDH1 mRNA (PMID 35811015)
- [NAT10 protein affects the susceptibility to Lipopolysaccharides] which affects the expression of IDI1 mRNA (PMID 35877022)
- [S-(1,2-dichlorovinyl)cysteine co-treated with Lipopolysaccharides] results in increased expression of IDO1 mRNA (PMID 35811015)
- S-(1,2-dichlorovinyl)cysteine inhibits the reaction [Lipopolysaccharides results in increased expression of IDO1 mRNA] (PMID 35811015)
- Sulfasalazine inhibits the reaction [Lipopolysaccharides results in increased expression of IDO1 mRNA] (PMID 20884048)
- [S-(1,2-dichlorovinyl)cysteine affects the susceptibility to Lipopolysaccharides] which results in increased expression of IDO2 mRNA (PMID 35811015)
- [S-(1,2-dichlorovinyl)cysteine co-treated with Lipopolysaccharides] results in increased expression of IDO2 mRNA (PMID 35811015)
- [Lipopolysaccharides co-treated with Resveratrol] results in decreased expression of IER3 mRNA (PMID 26667767)
- [S-(1,2-dichlorovinyl)cysteine affects the susceptibility to Lipopolysaccharides] which results in increased expression of IER3 mRNA (PMID 35811015)
- [S-(1,2-dichlorovinyl)cysteine affects the susceptibility to Lipopolysaccharides] which results in increased expression of IER3-AS1 mRNA (PMID 35811015)
- [S-(1,2-dichlorovinyl)cysteine affects the susceptibility to Lipopolysaccharides] which results in increased expression of IER5 mRNA (PMID 35811015)
- [S-(1,2-dichlorovinyl)cysteine affects the susceptibility to Lipopolysaccharides] which results in increased expression of IER5L mRNA (PMID 35811015)
- [S-(1,2-dichlorovinyl)cysteine co-treated with Lipopolysaccharides] results in decreased expression of IFFO1 mRNA (PMID 35811015)
- [S-(1,2-dichlorovinyl)cysteine affects the susceptibility to Lipopolysaccharides] which results in increased expression of IFI16 mRNA (PMID 35811015)
- S-(1,2-dichlorovinyl)cysteine inhibits the reaction [Lipopolysaccharides results in increased expression of IFI27 mRNA] (PMID 35811015)
- Plant Extracts affects the reaction [Lipopolysaccharides affects the expression of IFI44 mRNA] (PMID 28070326)
- [S-(1,2-dichlorovinyl)cysteine affects the susceptibility to Lipopolysaccharides] which results in increased expression of IFI44 mRNA (PMID 35811015)
- S-(1,2-dichlorovinyl)cysteine inhibits the reaction [Lipopolysaccharides results in increased expression of IFI44L mRNA] (PMID 35811015)
- [Lipopolysaccharides co-treated with Resveratrol] results in decreased expression of IFI6 mRNA (PMID 26667767)
- Plant Extracts affects the reaction [Lipopolysaccharides affects the expression of IFIH1 mRNA] (PMID 28070326)
- [S-(1,2-dichlorovinyl)cysteine affects the susceptibility to Lipopolysaccharides] which results in increased expression of IFIH1 mRNA (PMID 35811015)
- Plant Extracts affects the reaction [Lipopolysaccharides affects the expression of IFIT1 mRNA] (PMID 28070326)
- [S-(1,2-dichlorovinyl)cysteine co-treated with Lipopolysaccharides] results in increased expression of IFIT1 mRNA (PMID 35811015)
- S-(1,2-dichlorovinyl)cysteine inhibits the reaction [Lipopolysaccharides results in increased expression of IFIT1 mRNA] (PMID 35811015)
- [S-(1,2-dichlorovinyl)cysteine affects the susceptibility to Lipopolysaccharides] which results in increased expression of IFIT1P1 mRNA (PMID 35811015)
- [S-(1,2-dichlorovinyl)cysteine co-treated with Lipopolysaccharides] results in increased expression of IFIT1P1 mRNA (PMID 35811015)
- [S-(1,2-dichlorovinyl)cysteine co-treated with Lipopolysaccharides] results in increased expression of IFIT2 mRNA (PMID 35811015)
- S-(1,2-dichlorovinyl)cysteine inhibits the reaction [Lipopolysaccharides results in increased expression of IFIT2 mRNA] (PMID 35811015)
- Plant Extracts affects the reaction [Lipopolysaccharides affects the expression of IFIT3 mRNA] (PMID 28070326)
- [S-(1,2-dichlorovinyl)cysteine co-treated with Lipopolysaccharides] results in increased expression of IFIT3 mRNA (PMID 35811015)
- S-(1,2-dichlorovinyl)cysteine inhibits the reaction [Lipopolysaccharides results in increased expression of IFIT3 mRNA] (PMID 35811015)
- Plant Extracts affects the reaction [Lipopolysaccharides affects the expression of IFIT5 mRNA] (PMID 28070326)
- [S-(1,2-dichlorovinyl)cysteine affects the susceptibility to Lipopolysaccharides] which results in increased expression of IFIT5 mRNA (PMID 35811015)
- S-(1,2-dichlorovinyl)cysteine inhibits the reaction [Lipopolysaccharides results in increased expression of IFITM1 mRNA] (PMID 35811015)
- 2'-hydroxyflavanone inhibits the reaction [Lipopolysaccharides results in increased secretion of IFNA2 protein] (PMID 32800949)
- IFNA2 protein promotes the reaction [Lipopolysaccharides results in increased secretion of IFNG protein] (PMID 9722937)
- IFNA2 protein promotes the reaction [Lipopolysaccharides results in increased secretion of IL10 protein] (PMID 9722937)
- [Ribavirin co-treated with IFNA2 protein] affects the reaction [Lipopolysaccharides results in increased secretion of IFNG protein] (PMID 9722937)
- [Ribavirin co-treated with IFNA2 protein] affects the reaction [Lipopolysaccharides results in increased secretion of IL10 protein] (PMID 9722937)
- [Ribavirin co-treated with IFNA2 protein] promotes the reaction [Lipopolysaccharides results in increased secretion of [IL12A protein binds to IL12B protein]] (PMID 9722937)
- [Ribavirin co-treated with IFNA2 protein] promotes the reaction [Lipopolysaccharides results in increased secretion of IL2 protein] (PMID 9722937)
- Triclosan inhibits the reaction [Lipopolysaccharides results in increased expression of IFNA4 mRNA] (PMID 20507366)
- Cannabidiol inhibits the reaction [Lipopolysaccharides results in increased expression of IFNB1 protein] (PMID 32244040)
- [Dronabinol co-treated with Cannabidiol] inhibits the reaction [Lipopolysaccharides results in increased expression of IFNB1 protein] (PMID 32244040)
- Dronabinol inhibits the reaction [Lipopolysaccharides results in increased expression of IFNB1 protein] (PMID 32244040)
- oxidized-L-alpha-1-palmitoyl-2-arachidonoyl-sn-glycero-3-phosphorylcholine inhibits the reaction [Lipopolysaccharides results in increased expression of IFNB1 mRNA] (PMID 26861016)
- [S-(1,2-dichlorovinyl)cysteine co-treated with Lipopolysaccharides] results in increased expression of IFNB1 mRNA (PMID 35811015)
- S-(1,2-dichlorovinyl)cysteine inhibits the reaction [Lipopolysaccharides results in increased expression of IFNB1 mRNA] (PMID 35811015)
- 3,3',4,5'-tetrahydroxystilbene inhibits the reaction [[Lipopolysaccharides co-treated with IFNG protein] results in increased expression of TNF mRNA] (PMID 15779068)
- 3,3',4,5'-tetrahydroxystilbene inhibits the reaction [[Lipopolysaccharides co-treated with IFNG protein] results in increased expression of TNF protein] (PMID 15779068)
- 3,4,5,3',4'-pentachlorobiphenyl promotes the reaction [[Lipopolysaccharides co-treated with IFNG protein] results in increased expression of IL1B mRNA] (PMID 30768972)
- 3,4,5,3',4'-pentachlorobiphenyl promotes the reaction [[Lipopolysaccharides co-treated with IFNG protein] results in increased expression of IL6 mRNA] (PMID 30768972)
- 3,4,5,3',4'-pentachlorobiphenyl promotes the reaction [[Lipopolysaccharides co-treated with IFNG protein] results in increased expression of TNF mRNA] (PMID 30768972)
- 3,4-dihydro-5-(4-(1-piperidinyl)butoxy)-1(2H)-isoquinolinone inhibits the reaction [[Lipopolysaccharides co-treated with IFNG protein] results in increased expression of PARP1 protein] (PMID 23011206)
- anandamide affects the reaction [[Lipopolysaccharides co-treated with IFNG] results in increased secretion of TNF] (PMID 12813001)
- anandamide inhibits the reaction [[Lipopolysaccharides co-treated with IFNG] results in increased secretion of IL1B] (PMID 12813001)
- apilimod inhibits the reaction [[IFNG protein co-treated with Lipopolysaccharides] results in increased secretion of IL10 protein] (PMID 17053051)
- apilimod inhibits the reaction [[IFNG protein co-treated with Lipopolysaccharides] results in increased secretion of [IL12A protein binds to IL12B protein]] (PMID 17053051)
- apilimod inhibits the reaction [[IFNG protein co-treated with Lipopolysaccharides] results in increased secretion of IL12B protein] (PMID 23890009)
- apilimod inhibits the reaction [[IFNG protein co-treated with Lipopolysaccharides] results in increased secretion of [IL23A protein binds to IL12B protein]] (PMID 17053051)
- apilimod inhibits the reaction [[IFNG protein co-treated with Lipopolysaccharides] results in increased secretion of IL6 protein] (PMID 17053051)
- Aspirin inhibits the reaction [[Lipopolysaccharides co-treated with IFNG protein] results in increased secretion of [IL12A protein binds to IL12B protein]] (PMID 15379866)
- [bisphenol F co-treated with Lipopolysaccharides] results in increased expression of IFNG mRNA (PMID 34774955)
- Carnosine inhibits the reaction [[Lipopolysaccharides co-treated with IFNG protein] results in increased expression of PARP1 protein] (PMID 23011206)
- Chlorpyrifos promotes the reaction [Lipopolysaccharides results in increased expression of IFNG protein] (PMID 16871525)
- Cilomilast inhibits the reaction [[Lipopolysaccharides co-treated with IFNG protein] results in increased secretion of TNF protein] (PMID 11907180)
- Cimetidine inhibits the reaction [Histamine inhibits the reaction [Lipopolysaccharides results in increased expression of IFNG protein]] (PMID 10569698)
- coagulin-L inhibits the reaction [Lipopolysaccharides results in increased expression of IFNG protein] (PMID 27568862)
- delta-8-tetrahydrocannabinol affects the reaction [[Lipopolysaccharides co-treated with IFNG] results in increased secretion of TNF] (PMID 12813001)
- delta-8-tetrahydrocannabinol inhibits the reaction [[Lipopolysaccharides co-treated with IFNG] results in increased secretion of IL1B] (PMID 12813001)
- Dexamethasone inhibits the reaction [Lipopolysaccharides results in increased expression of IFNG protein] (PMID 27568862)
- Dimethyl Sulfoxide inhibits the reaction [[Lipopolysaccharides co-treated with IL1B protein co-treated with TNF protein co-treated with IFNG protein] results in increased secretion of IL6 protein] (PMID 21878375)
- Ditiocarb inhibits the reaction [[Lipopolysaccharides co-treated with IFNG protein] results in increased expression of NOS2 mRNA] (PMID 28242320)
- Ditiocarb inhibits the reaction [[Lipopolysaccharides co-treated with IFNG protein] results in increased expression of PSEN1 mRNA] (PMID 28242320)
- Ditiocarb inhibits the reaction [[Lipopolysaccharides co-treated with IFNG protein] results in increased expression of PSEN2 mRNA] (PMID 28242320)
- Ditiocarb inhibits the reaction [[Lipopolysaccharides co-treated with IFNG protein] results in increased secretion of Nitric Oxide] (PMID 28242320)
- Dronabinol affects the reaction [[Lipopolysaccharides co-treated with IFNG] results in increased secretion of TNF] (PMID 12813001)
- Dronabinol inhibits the reaction [[Lipopolysaccharides co-treated with IFNG] results in increased secretion of IL1B] (PMID 12813001)
- Ethylmercury Compounds inhibits the reaction [Lipopolysaccharides results in increased secretion of IFNG protein] (PMID 20600710)
- Genistein inhibits the reaction [[Lipopolysaccharides co-treated with IFNG protein] results in increased expression of TNF mRNA] (PMID 15779068)
- Genistein inhibits the reaction [[Lipopolysaccharides co-treated with IFNG protein] results in increased expression of TNF protein] (PMID 15779068)
- Glutathione inhibits the reaction [Thimerosal inhibits the reaction [Lipopolysaccharides results in increased secretion of IFNG protein]] (PMID 17079650)
- hesperetin inhibits the reaction [Lipopolysaccharides results in increased expression of IFNG protein] (PMID 24707119)
- Histamine inhibits the reaction [Lipopolysaccharides results in increased expression of IFNG mRNA] (PMID 10569698)
- Histamine inhibits the reaction [Lipopolysaccharides results in increased expression of IFNG protein] (PMID 10569698)
- [IFNG protein co-treated with Lipopolysaccharides] inhibits the reaction [Terbutaline results in increased secretion of REN protein] (PMID 9256163)
- [IFNG protein co-treated with Lipopolysaccharides] results in decreased expression of IL10 mRNA (PMID 36277599)
- [IFNG protein co-treated with Lipopolysaccharides] results in decreased expression of TGFB1 mRNA (PMID 36277599)
- [IFNG protein co-treated with Lipopolysaccharides] results in decreased secretion of IL10 protein (PMID 36277599)
- [IFNG protein co-treated with Lipopolysaccharides] results in decreased secretion of TGFB1 protein (PMID 36277599)
- [IFNG protein co-treated with Lipopolysaccharides] results in increased expression of IL12A mRNA (PMID 34673087)
- [IFNG protein co-treated with Lipopolysaccharides] results in increased expression of IL1B mRNA (PMID 34673087, 36277599)
- [IFNG protein co-treated with Lipopolysaccharides] results in increased expression of IL6 mRNA (PMID 34673087, 36277599)
- [IFNG protein co-treated with Lipopolysaccharides] results in increased expression of MYD88 protein (PMID 34673087)
- [IFNG protein co-treated with Lipopolysaccharides] results in increased expression of NFKBIA protein modified form (PMID 34673087)
- [IFNG protein co-treated with Lipopolysaccharides] results in increased expression of NOS2A mRNA (PMID 16380391)
- [IFNG protein co-treated with Lipopolysaccharides] results in increased expression of RELA protein modified form (PMID 34673087)
- [IFNG protein co-treated with Lipopolysaccharides] results in increased expression of TLR4 protein (PMID 34673087)
- [IFNG protein co-treated with Lipopolysaccharides] results in increased expression of TNF mRNA (PMID 34673087)
- [IFNG protein co-treated with Lipopolysaccharides] results in increased expression of TRAF6 protein (PMID 34673087)
- [IFNG protein co-treated with Lipopolysaccharides] results in increased phosphorylation of NFKBIA protein (PMID 34673087)
- [IFNG protein co-treated with Lipopolysaccharides] results in increased secretion of IL1B protein (PMID 36277599)
- [IFNG protein co-treated with Lipopolysaccharides] results in increased secretion of IL6 protein (PMID 36277599)
- IFNG protein inhibits the reaction [Lipopolysaccharides results in increased expression of IL10 protein] (PMID 16713974)
- IL18 protein promotes the reaction [Lipopolysaccharides results in increased expression of IFNG mRNA] (PMID 17399992)
- IL18 protein promotes the reaction [Lipopolysaccharides results in increased expression of IFNG protein] (PMID 17399992)
- indomethacin morpholinylamide promotes the reaction [[Lipopolysaccharides co-treated with IFNG] results in increased secretion of TNF] (PMID 12813001)
- JHW 015 inhibits the reaction [[Lipopolysaccharides co-treated with IFNG] results in increased secretion of IL1B] (PMID 12813001)
- JHW 015 inhibits the reaction [[Lipopolysaccharides co-treated with IFNG] results in increased secretion of TNF] (PMID 12813001)
- Lansoprazole inhibits the reaction [[Lipopolysaccharides co-treated with IFNG protein] results in increased expression of TNF protein] (PMID 19232345)
- [Lipopolysaccharides co-treated with IFNG protein] affects the localization of RELA protein (PMID 21572044)
- [Lipopolysaccharides co-treated with IFNG protein] promotes the reaction [3,4,5,3',4'-pentachlorobiphenyl results in increased expression of NFE2L2 mRNA] (PMID 30768972)
- [Lipopolysaccharides co-treated with IFNG protein] promotes the reaction [3,4,5,3',4'-pentachlorobiphenyl results in increased expression of NQO1 mRNA] (PMID 30768972)
- [Lipopolysaccharides co-treated with IFNG protein] results in increased abundance of Nitric Oxide (PMID 22698256)
- [Lipopolysaccharides co-treated with IFNG protein] results in increased expression of [IL12A protein binds to IL12B protein] (PMID 15663903)
- [Lipopolysaccharides co-treated with IFNG protein] results in increased expression of IL12B protein (PMID 15663903)
- [Lipopolysaccharides co-treated with IFNG protein] results in increased expression of IL1A mRNA (PMID 15779068)
- [Lipopolysaccharides co-treated with IFNG protein] results in increased expression of IL1A protein (PMID 15779068)
- [Lipopolysaccharides co-treated with IFNG protein] results in increased expression of IL1B mRNA (PMID 30768972)
- [Lipopolysaccharides co-treated with IFNG protein] results in increased expression of IL1B protein (PMID 27224998)
- [Lipopolysaccharides co-treated with IFNG protein] results in increased expression of IL6 mRNA (PMID 15779068, 30768972)
- [Lipopolysaccharides co-treated with IFNG protein] results in increased expression of IL6 protein (PMID 15779068, 19232345, 21572044)
- [Lipopolysaccharides co-treated with IFNG protein] results in increased expression of NOS2 mRNA (PMID 28242320)
- [Lipopolysaccharides co-treated with IFNG protein] results in increased expression of PARP1 protein (PMID 23011206)
- [Lipopolysaccharides co-treated with IFNG protein] results in increased expression of PSEN1 mRNA (PMID 28242320)
- [Lipopolysaccharides co-treated with IFNG protein] results in increased expression of PSEN2 mRNA (PMID 28242320)
- [Lipopolysaccharides co-treated with IFNG protein] results in increased expression of PTGES2 protein (PMID 15779068)
- [Lipopolysaccharides co-treated with IFNG protein] results in increased expression of PTGS2 mRNA (PMID 15779068)
- [Lipopolysaccharides co-treated with IFNG protein] results in increased expression of PTGS2 protein (PMID 15779068)
- [Lipopolysaccharides co-treated with IFNG protein] results in increased expression of TNF mRNA (PMID 15779068, 30768972)
- [Lipopolysaccharides co-treated with IFNG protein] results in increased expression of TNF protein (PMID 15779068, 19232345, 27224998)
- [Lipopolysaccharides co-treated with IFNG protein] results in increased secretion of [IL12A protein binds to IL12B protein] (PMID 15379866)
- [Lipopolysaccharides co-treated with IFNG protein] results in increased secretion of Nitric Oxide (PMID 28242320)
- [Lipopolysaccharides co-treated with IFNG protein] results in increased secretion of TNF protein (PMID 11907180)
- [Lipopolysaccharides co-treated with IL1B protein co-treated with TNF protein co-treated with IFNG protein] results in increased expression of IFNGR1 mRNA (PMID 21878375)
- [Lipopolysaccharides co-treated with IL1B protein co-treated with TNF protein co-treated with IFNG protein] results in increased expression of IL1A mRNA (PMID 21878375)
- [Lipopolysaccharides co-treated with IL1B protein co-treated with TNF protein co-treated with IFNG protein] results in increased expression of IL1B mRNA (PMID 21878375)
- [Lipopolysaccharides co-treated with IL1B protein co-treated with TNF protein co-treated with IFNG protein] results in increased expression of IL6 mRNA (PMID 21878375)
- [Lipopolysaccharides co-treated with IL1B protein co-treated with TNF protein co-treated with IFNG protein] results in increased expression of NFKB1 mRNA (PMID 21878375)
- [Lipopolysaccharides co-treated with IL1B protein co-treated with TNF protein co-treated with IFNG protein] results in increased expression of NFKB2 mRNA (PMID 21878375)
- [Lipopolysaccharides co-treated with IL1B protein co-treated with TNF protein co-treated with IFNG protein] results in increased expression of NFKBIA mRNA (PMID 21878375)
- [Lipopolysaccharides co-treated with IL1B protein co-treated with TNF protein co-treated with IFNG protein] results in increased expression of NOD2 mRNA (PMID 21878375)
- [Lipopolysaccharides co-treated with IL1B protein co-treated with TNF protein co-treated with IFNG protein] results in increased expression of PLA2G2A mRNA (PMID 21878375)
- [Lipopolysaccharides co-treated with IL1B protein co-treated with TNF protein co-treated with IFNG protein] results in increased expression of SOD2 mRNA (PMID 21878375)
- [Lipopolysaccharides co-treated with IL1B protein co-treated with TNF protein co-treated with IFNG protein] results in increased expression of TNF mRNA (PMID 21878375)
- [Lipopolysaccharides co-treated with IL1B protein co-treated with TNF protein co-treated with IFNG protein] results in increased secretion of IL6 protein (PMID 21878375)
- [Lipopolysaccharides co-treated with Particulate Matter] results in decreased expression of IFNG protein (PMID 22345648)
- [Lipopolysaccharides co-treated with Tetradecanoylphorbol Acetate] results in increased expression of IFNG protein (PMID 17051331)
- [Lipopolysaccharides co-treated with Vehicle Emissions] results in decreased expression of IFNG protein (PMID 22345648)
- Lipopolysaccharides results in increased expression of and results in increased secretion of IFNG protein (PMID 28390203)
- Mercuric Chloride promotes the reaction [Lipopolysaccharides results in increased secretion of IFNG protein] (PMID 20049214)
- morin inhibits the reaction [[Lipopolysaccharides co-treated with IFNG protein] results in increased abundance of Nitric Oxide] (PMID 22698256)
- N-(oxo-5,6-dihydrophenanthridin-2-yl)-N,N-dimethylacetamide hydrochloride inhibits the reaction [[Lipopolysaccharides co-treated with IFNG protein] results in increased expression of PARP1 protein] (PMID 23011206)
- NVP ABE171 inhibits the reaction [[Lipopolysaccharides co-treated with IFNG protein] results in increased secretion of TNF protein] (PMID 11907180)
- omega-N-Methylarginine inhibits the reaction [[Lipopolysaccharides co-treated with IFNG protein] results in increased expression of PARP1 protein] (PMID 23011206)
- Omeprazole inhibits the reaction [[Lipopolysaccharides co-treated with IFNG protein] results in increased expression of TNF protein] (PMID 19232345)
- [Particulate Matter co-treated with Lipopolysaccharides co-treated with IFNG protein] results in increased expression of TNF protein (PMID 27224998)
- Phloretin inhibits the reaction [Lipopolysaccharides results in increased expression of IFNG protein] (PMID 24707119)
- pimagedine inhibits the reaction [[Lipopolysaccharides co-treated with IFNG protein] results in increased expression of PSEN1 mRNA] (PMID 28242320)
- pimagedine inhibits the reaction [[Lipopolysaccharides co-treated with IFNG protein] results in increased expression of PSEN2 mRNA] (PMID 28242320)
- pimagedine inhibits the reaction [[Lipopolysaccharides co-treated with IFNG protein] results in increased secretion of Nitric Oxide] (PMID 28242320)
- pterostilbene inhibits the reaction [[Lipopolysaccharides co-treated with IFNG protein] results in increased abundance of Nitric Oxide] (PMID 22698256)
- Quercetin inhibits the reaction [[Lipopolysaccharides co-treated with IFNG protein] results in increased abundance of Nitric Oxide] (PMID 22698256)
- Ranitidine inhibits the reaction [Histamine inhibits the reaction [Lipopolysaccharides results in increased expression of IFNG protein]] (PMID 10569698)
- Resveratrol inhibits the reaction [[Lipopolysaccharides co-treated with IFNG protein] results in increased abundance of Nitric Oxide] (PMID 22698256)
- Resveratrol inhibits the reaction [[Lipopolysaccharides co-treated with IFNG protein] results in increased expression of PTGES2 protein] (PMID 15779068)
- Resveratrol inhibits the reaction [[Lipopolysaccharides co-treated with IFNG protein] results in increased expression of TNF mRNA] (PMID 15779068)
- Resveratrol inhibits the reaction [[Lipopolysaccharides co-treated with IFNG protein] results in increased expression of TNF protein] (PMID 15779068)
- Resveratrol inhibits the reaction [Lipopolysaccharides results in increased expression of IFNG protein] (PMID 24707119)
